porphyrinogen peroxidase
KEGG ortholog K07223
Symbol: yfeX
EC: 1.11.1.-

Functional classification
  KEGG Orthology (KO) > Not Included in Pathway or Brite > Unclassified: metabolism > Enzymes with EC numbers

Genes in model organisms
  Escherichia coli K-12 MG1655: yfeX
  Mycobacterium tuberculosis H37Rv: Rv0799c
  Pseudomonas aeruginosa PAO1: PA2765

Cross-references
  COG: COG2837

References
  Dailey HA et al. The Escherichia coli protein YfeX functions as a porphyrinogen oxidase, not a heme dechelatase. MBio 2:e00248-11 (2011) PMID:22068980
